Caption: (A) SW48 cells are initially sensitive to GDC-0941. GDC-0941 resistance develops with autocrine (AREG/EGFR) signaling and activation of the MAPK pathway. Cells eventually lose PTEN protein as resistance develops. (B) Resistant cells must be maintained on GDC-0941 to prevent signaling flare. In the absence of GDC-0941, resistant cells signal strongly through the PI3K pathway.
Paper: Amphiregulin and PTEN evoke a multimodal mechanism of acquired resistance to PI3K inhibition. Kyle A. Edgar, et al. Genes Cancer. 2014 Mar;5(3-4):113-126. PMC4091530, F7
Pathway figure: Amphiregulin and PTEN evoke a multimodal mechanism of acquired resistance to PI3K inhibition
